MNXR179639: THYMIDYLATESYN-RXN

Reaction: (6R)-5,10-methylene-5,6,7,8-tetrahydrofolate + dUMP = 7,8-dihydrofolate + thiamine phosphate
Not balanced or not checked.
Compounds:
- (6R)-5,10-methylene-5,6,7,8-tetrahydrofolate (MNXM1102150; chebi:15636), C20H21N7O6, charge -2, SMILES NC1=NC2=C(C(=O)N1)N1CN(C3=CC=C(C(=O)N[C@@H](CCC(=O)[O-])C(=O)[O-])C=C3)C[C@H]1CN2
- dUMP (MNXM234; chebi:246422), C9H11N2O8P, charge -2, SMILES O=C1C=CN([C@H]2C[C@H](O)[C@@H](COP(=O)([O-])[O-])O2)C(=O)N1
- 7,8-dihydrofolate (MNXM281; chebi:57451), C19H19N7O6, charge -2, SMILES NC1=NC2=C(N=C(CNC3=CC=C(C(=O)N[C@@H](CCC(=O)[O-])C(=O)[O-])C=C3)CN2)C(=O)N1
- thiamine phosphate (MNXM662; chebi:37575), C12H16N4O4PS, charge -1, SMILES CC1=NC(N)=C(C[N+]2=CSC(CCOP(=O)([O-])[O-])=C2C)C=N1

The same reaction in each source database:
- ModelSEED rxn31090 (THYMIDYLATESYN-RXN; reac_1352): 5-10-Methylenetetrahydrofolate + dUMP = Dihydrofolate + Thiamine phosphate
